RHEA:44444: a 1,2-diacylglycerol + H2O = a monoacylglycerol + a fatty acid + H(+)

Participants:
- a 1,2-diacylglycerol [1,2-diglyceride]: CHEBI:49172; formula C5H6O5R2, charge 0; SMILES [1*]C(=O)OCC(CO)OC([2*])=O
- H2O [water]: CHEBI:15377; formula H2O, charge 0; SMILES O
- a monoacylglycerol [monoacylglycerol]: CHEBI:17408; formula C4H7O4R, charge 0; SMILES *OCC(CO*)O*
- a fatty acid [fatty acid anion]: CHEBI:28868; formula CO2R, charge -1; SMILES *C(=O)[O-]
- H(+) [hydron]: CHEBI:15378; formula H, charge 1; SMILES [H+]
Reaction SMILES (left to right): [1*]C(=O)OCC(CO)OC([2*])=O.[H]O[H]>>*OCC(CO*)O*.*C(=O)[O-].[H+]
Status: approved, chemically balanced.
Gene Ontology function: GO:0120516 diacylglycerol lipase activity
Specific form of: a diacylglycerol + H2O = a monoacylglycerol + a fatty acid + H(+) (RHEA:32731)
General form of 5 reaction(s):
- a 1,2-diacyl-sn-glycerol + H2O = a monoacylglycerol + a fatty acid + H(+) (RHEA:18761)
- 1,2-di-(9Z-octadecenoyl)-glycerol + H2O = (9Z-octadecenoyl)-glycerol + (9Z)-octadecenoate + H(+) (RHEA:38455)
- a 2,3-diacyl-sn-glycerol + H2O = a 2-acylglycerol + a fatty acid + H(+) (RHEA:38483)
- a 1,2-diacylglycerol + H2O = a 1-acylglycerol + a fatty acid + H(+) (RHEA:44712)
- 1,2-didecanoylglycerol + H2O = decanoylglycerol + decanoate + H(+) (RHEA:48596)

Literature: PMID:23066022, PMID:20625037
